Model for the mechanism of Hsp70-induced Bmi1 upregulation in the protection of sound conditioning against acute acoustic trauma by directly targeting SOD1 and SOD2 regulated by the FoxO1 signaling pathway
Hsp70/Bmi1-FoxO1-SOD Signaling Pathway Contributes to the Protective Effect of Sound Conditioning against Acute Acoustic Trauma in a Rat Model. Guoxia Zhu, et al. Neural Plast. 2020;2020:8823785. PMC7556106, F10

A model for the mechanism of Hsp70-induced Bmi1 upregulation in the protection of sound conditioning against acute acoustic trauma by directly targeting SOD1 and SOD2 regulated by the FoxO1 signaling pathway. Hsp70/Bmi1-FoxO1-SOD1/SOD2 signaling pathway decreases sensitivity in noise-induced trauma following sound conditioning by controlling mitochondrial function and ROS level in rat's SGN. Meanwhile, based on previous studies, other pathway is also involved in Bmi1 deficiency-induced ROS accumulation, such as the following: Bmi1 deficiency directly leads to p53-mediated repression of antioxidant genes, resulting in increased ROS.

Candidate Mus musculus genes, from OCR of the figure and alias matching: sc, Bmi1, Foxo1
